Synthesis of ML146 (17)
Synthesis and physicochemical characterization of novel phenotypic probes targeting the nuclear factor-kappa B signaling pathway. Paul M Hershberger, et al. Beilstein J Org Chem. 2013;9:900-907. PMC3678512, S5
